protein import into mitochondrial intermembrane space (GO:0045041)
GO-CAM causal activity model. Organism: Schizosaccharomyces pombe.
Gene products: atp23, ccs1, cmc1, cmc2, cmc4, coa4, coa5, coa6, cox17, cox19, cyc1, erv1, hot13, hot15, mdm35, mia40, msp1, sod1, tim10, tim13, tim8, tim9, tom20, tom22, tom40, tom5, tom6, tom7

Steps, upstream to downstream:
1. activity of tom5 (part of TOM complex) [GO_REF:0000015]
   occurs in: mitochondrial outer membrane [GO_REF:0000111]
   part of: protein import into mitochondrial intermembrane space [GO_REF:0000111]
   is constitutively upstream of step 8 (tom40 transmembrane protein transporter activity); step 3 (tom22 signal sequence receptor activity)
2. signal sequence receptor activity, enabled by tom20 (part of TOM complex) [GO_REF:0000033]
   occurs in: mitochondrial outer membrane [GO_REF:0000111]
   part of: protein import into mitochondrial intermembrane space [GO_REF:0000111]
   provides input for step 3 (tom22 signal sequence receptor activity) [GO_REF:0000033]
3. signal sequence receptor activity, enabled by tom22 (part of TOM complex) [GO_REF:0000015, GO_REF:0000024]
   occurs in: mitochondrial outer membrane [GO_REF:0000002]
   part of: protein import into mitochondrial intermembrane space [GO_REF:0000111]
   provides input for step 8 (tom40 transmembrane protein transporter activity)
4. zinc ion binding, enabled by hot13 [GO_REF:0000033]
   occurs in: mitochondrial intermembrane space [GO_REF:0000033]
   part of: protein import into mitochondrial intermembrane space [GO_REF:0000033]
   is constitutively upstream of step 11 (mia40 protein-disulfide reductase activity) [GO_REF:0000033]
5. zinc ion binding, enabled by hot15 [GO_REF:0000033]
   occurs in: mitochondrial intermembrane space [GO_REF:0000033]
   part of: protein import into mitochondrial intermembrane space [GO_REF:0000033]
   is constitutively upstream of step 11 (mia40 protein-disulfide reductase activity) [GO_REF:0000033]
6. activity of tom6 (part of TOM complex) [GO_REF:0000015]
   occurs in: mitochondrion [PMID 16823372]
   part of: protein import into mitochondrial intermembrane space [GO_REF:0000111]
   is constitutively upstream of step 8 (tom40 transmembrane protein transporter activity) [GO_REF:0000015]
7. activity of tom7 [GO_REF:0000015]
   occurs in: mitochondrial outer membrane [GO_REF:0000033]
   part of: protein import into mitochondrial intermembrane space [GO_REF:0000111]
   is constitutively upstream of step 8 (tom40 transmembrane protein transporter activity) [GO_REF:0000015]
8. transmembrane protein transporter activity, enabled by tom40 (part of TOM complex) [GO_REF:0000002, GO_REF:0000033]
   occurs in: mitochondrial outer membrane [GO_REF:0000002]
   part of: protein import into mitochondrial intermembrane space [GO_REF:0000111]
   provides input for step 11 (mia40 protein-disulfide reductase activity) [GO_REF:0000002, GO_REF:0000033]; step 9 (ccs1 protein-disulfide reductase activity) [GO_REF:0000002, GO_REF:0000033]
9. protein-disulfide reductase activity, enabled by ccs1 [PMID 22869735]
   input: ccs1; sod1 [PMID 22869735]
   occurs in: mitochondrial intermembrane space [GO_REF:0000024]
   part of: protein import into mitochondrial intermembrane space
   provides input for step 10 (ccs1 superoxide dismutase copper chaperone activity)
10. superoxide dismutase copper chaperone activity, enabled by ccs1 [PMID 15107426]
   input: sod1 [PMID 15107426]
   part of: protein maturation [PMID 15107426]
11. protein-disulfide reductase activity, enabled by mia40 [GO_REF:0000002, GO_REF:0000033]
   cox17 + tim10 + tim13 + tim8 + tim9 + atp23 + L-cysteine residue (located in mitochondrial intermembrane space) + mdm35 + mia40 + erv1 + cmc4 + msp1 + cox19 + coa6 + coa5 + coa4 + cmc1 + cmc2 => L-cystine residue (located in mitochondrial intermembrane space) [GO_REF:0000002, GO_REF:0000033, PMID 22990235]
   occurs in: mitochondrial intermembrane space [GO_REF:0000033]
   part of: protein import into the intermembrane space via the disulfide relay system [GO_REF:0000024]
   provides input for step 12 (erv1 protein-disulfide reductase activity) [GO_REF:0000002, GO_REF:0000033]
12. protein-disulfide reductase activity, enabled by erv1 [GO_REF:0000111]
   input: L-cystine residue (located in mitochondrial intermembrane space); mia40
   occurs in: mitochondrial intermembrane space [GO_REF:0000024]
   part of: protein import into the intermembrane space via the disulfide relay system [GO_REF:0000024]
   is constitutively upstream of step 15 (erv1 flavin-dependent sulfhydryl oxidase activity)
   provides input for step 13 (erv1 oxidoreductase activity, acting on hydrogen as donor, cytochrome as acceptor)
13. oxidoreductase activity, acting on hydrogen as donor, cytochrome as acceptor, enabled by erv1
   occurs in: mitochondrial intermembrane space [GO_REF:0000024]
   part of: mitochondrial electron transport, cytochrome c to oxygen [GO_REF:0000024]
   provides input for step 14 (cyc1 electron transfer activity)
14. electron transfer activity, enabled by cyc1 [GO_REF:0000002, GO_REF:0000033]
   occurs in: mitochondrial intermembrane space [GO_REF:0000033]
   part of: mitochondrial electron transport, cytochrome c to oxygen [GO_REF:0000033]
15. flavin-dependent sulfhydryl oxidase activity, enabled by erv1 [GO_REF:0000024]
   dioxygen (located in mitochondrial intermembrane space) => hydrogen peroxide (located in mitochondrial intermembrane space)
   occurs in: mitochondrial intermembrane space [GO_REF:0000024]
   part of: protein import into the intermembrane space via the disulfide relay system [GO_REF:0000024]